1-(1Z-octadecenoyl)-2-(9Z-octadecenoyl)-sn-glycero-3-phospho-N-hexadecanoyl-ethanolamine (cpd37908) in ModelSEED biochemistry

formula C57H109NO8P, charge -1; SMILES CCCCCCCC/C=C\CCCCCCCC(=O)O[C@H](CO/C=C\CCCCCCCCCCCCCCCC)COP(=O)([O-])OCCNC(=O)CCCCCCCCCCCCCCC; InChIKey UQKONGBTZFNBQX-SFVTZJANSA-M

Synonyms: 1-O-(1Z-octadecenoyl)-2-oleoyl-sn-glycero-3-phospho-(N-palmitoyl)-ethanolamine(1-); 2-(hexadecanoylamino)ethyl (2R)-2-{[(9Z)-octadec-9-enoyl]oxy}-3-{[(1Z)-octadec-1-en-1-yl]oxy}propyl phosphate; N-palmitoyl-1-[(1Z)-octadecenoyl]-2-oleoyl-sn-glycero-3-phosphoethanolamine(1-)

ChEBI 138663

Formed in:
- 1,2-dihexadecanoyl-sn-glycero-3-phosphocholine + 1-(1Z-octadecenyl)-2-(9Z-octadecenoyl)-sn-glycero-3-phosphoethanolamine <=> H+ + 1-(1Z-octadecenoyl)-2-(9Z-octadecenoyl)-sn-glycero-3-phospho-N-hexadecanoyl-ethanolamine + 2-hexadecanoyl-sn-glycero-3-phosphocholine (rxn55494)
Consumed in:
- H2O + 1-(1Z-octadecenoyl)-2-(9Z-octadecenoyl)-sn-glycero-3-phospho-N-hexadecanoyl-ethanolamine => H+ + Oleate + 1-O-(1Z-octadecenyl)-sn-glycero-3-phospho-N-hexadecanoyl-ethanolamine (rxn53852)
- H2O + 1-(1Z-octadecenoyl)-2-(9Z-octadecenoyl)-sn-glycero-3-phospho-N-hexadecanoyl-ethanolamine <=> H+ + Palmidrol + 1-O-(1Z-octadecenoyl)-2-(9Z-octadecenoyl)-sn-glycero-3-phosphate (rxn54101)